A KEGG ortholog group

[Reactions catalysed]
- Acyl-[acyl-carrier protein] + S-Adenosyl-L-methionine <=> Acyl-carrier protein + 5'-Methylthioadenosine + N-Acyl-L-homoserine lactone (R08940)

[Pathways]
- Cysteine and methionine metabolism (map00270)
- Metabolic pathways (map01100)
- Quorum sensing (map02024)

[Functional classification]
- Enzymes > 2. Transferases > 2.3  Acyltransferases > 2.3.1  Transferring groups other than aminoacyl groups > 2.3.1.184  acyl-homoserine-lactone synthase

Name of this ortholog: acyl homoserine lactone synthase
KEGG ortholog K20248
Symbol: cinI
EC: 2.3.1.184

[Cross-references]
- COG: COG3916
- GO: 0061579

[References]
- Lithgow JK et al. The regulatory locus cinRI in Rhizobium leguminosarum controls a network of quorum-sensing loci. Mol Microbiol 37:81-97 (2000) PMID:10931307
